Type: peptide

Targets:
- Piezo1 [PIEZO1] (inhibitor, inhibition; pIC50 5.4; human; PMID 21696149)
- Piezo2 [PIEZO2] (inhibitor, inhibition; pIC50 5.3; human; PMID 28085630)
- TRPC1 [TRPC1] (channel blocker, non-selective; human)
- TRPC5 [TRPC5] (channel blocker, non-selective; human)
- TRPC6 [TRPC6] (channel blocker, non-selective; human)

Ligand: GsMTx-4